Quinone biosynthesis in Saccharomyces cerevisiae S288C
Subsystem of OptFlux repository model iTO977, a genome-scale metabolic model of Saccharomyces cerevisiae S288C. It holds 11 reactions and 20 genes.

1. Anthranilate synthase component 1, EC 4.1.3.27
   chorismate_C10H10O6 => pyruvate_C3H4O3 + 4-hydroxybenzoate_C7H6O3  (cytoplasm)
   Genes: TRP2 [YER090W] or TRP3 [YKL211C]

2. Protein farnesyltransferase subunit beta, EC 2.5.1.58
   all-trans-nonaprenyl diphosphate_C45H76O7P2 + 4-hydroxybenzoate_C7H6O3 => 3-nonaprenyl-4-hydroxybenzoate_C52H78O3 + diphosphate_H4O7P2  (cytoplasm)
   Genes: RAM1 [YDL090C] and RAM2 [YKL019W]

3. Phenylacrylic acid decarboxylase, EC 4.1.1.-
   3-nonaprenyl-4-hydroxybenzoate_C52H78O3 => 2-nonaprenylphenol + CO2_CO2  (cytoplasm)
   Genes: PAD1 [YDR538W]

4. 2-octaprenylphenol hydroxylase, EC 1.13.14.-
   2-nonaprenylphenol + oxygen => 2-nonaprenyl-6-hydroxyphenol  (cytoplasm)

5. Dehydrodolichyl diphosphate synthetase, EC 2.5.1.-
   all-trans-nonaprenyl diphosphate_C45H76O7P2 + 4-hydroxybenzoate_C7H6O3 => 3-nonaprenyl-4-hydroxybenzoate_C52H78O3 + diphosphate_H4O7P2  (cytoplasm)
   Genes: RER2 [YBR002C]

6. Geranylgeranyl transferase type-2 subunit beta, EC 2.5.1.60
   all-trans-nonaprenyl diphosphate_C45H76O7P2 + 4-hydroxybenzoate_C7H6O3 => 3-nonaprenyl-4-hydroxybenzoate_C52H78O3 + diphosphate_H4O7P2  (cytoplasm)

7. Hexaprenyl pyrophosphate synthetase, mitochondrial, EC 2.5.1.-
   all-trans-nonaprenyl diphosphate_C45H76O7P2 + 4-hydroxybenzoate_C7H6O3 => 3-nonaprenyl-4-hydroxybenzoate_C52H78O3 + diphosphate_H4O7P2  (cytoplasm)
   Genes: (((COQ1 [YBR003W] or SRT1 [YMR101C]) or COQ2 [YNR041C]) or COX10 [YPL172C]) or ((BET2 [YPR176C] and BET4 [YJL031C]) and CDC43 [YGL155W])

8. 2-octaprenyl-6-methoxyphenol hydroxylase, EC 1.14.13.-
   oxygen + 2-nonaprenyl-6-methoxyphenol_C52H80O2 => 2-nonaprenyl-6-methoxy-1,4-benzoquinone  (mitochondrion)

9. Ubiquinone biosynthesis methyltransferase COQ5, mitochondrial, EC 2.1.1.-
   2-nonaprenyl-6-methoxy-1,4-benzoquinone + S-adenosyl-L-methionine_C15H22N6O5S => 2-nonaprenyl-3-methyl-6-methoxy-1,4-benzoquinone + S-adenosyl-L-homocysteine_C14H20N6O5S  (mitochondrion)
   Genes: (((((COQ4 [YDR204W] and COQ8 [YGL119W]) and COQ9 [YLR201C]) and COQ6 [YGR255C]) and COQ5 [YML110C]) and COQ3 [YOL096C]) and CAT5 [YOR125C]

10. Ubiquinone biosynthesis monooxygenase COQ6, EC 1.14.13.-
   2-nonaprenyl-3-methyl-6-methoxy-1,4-benzoquinone + oxygen => 3-demethylubiquinone-9_C53H80O4  (mitochondrion)
   Genes: (((((COQ4 [YDR204W] and COQ8 [YGL119W]) and COQ9 [YLR201C]) and COQ6 [YGR255C]) and COQ5 [YML110C]) and COQ3 [YOL096C]) and CAT5 [YOR125C]

11. Hexaprenyldihydroxybenzoate methyltransferase, mitochondrial, EC 2.1.1.114
   S-adenosyl-L-methionine_C15H22N6O5S + 3-demethylubiquinone-9_C53H80O4 => ubiquinol + S-adenosyl-L-homocysteine_C14H20N6O5S  (mitochondrion)
   Genes: (((((COQ4 [YDR204W] and COQ8 [YGL119W]) and COQ9 [YLR201C]) and COQ6 [YGR255C]) and COQ5 [YML110C]) and COQ3 [YOL096C]) and CAT5 [YOR125C]